Short-glucans (cpd28176) in ModelSEED biochemistry

Synonyms: a short glucan

MetaCyc Short-glucans

Formed in:
- H2O + Lichenin <=> Short-glucans (rxn17988, EC 3.2.1.73)
- H2O + Long-linear-glucans <=> Short-glucans (rxn23744, EC 3.2.1.1)
- alpha-D-Glucose + Long-linear-glucans <=> 2 Short-glucans (rxn23747, EC 2.4.1.25)
- H2O + Long-linear-glucans <=> 2 Short-glucans (rxn38364, EC 3.2.1.4)